Pathway: S-adenosylmethioninamine biosynthesis
Organism: Pseudomonas aeruginosa (strain ATCC 15692 / DSM 22644 / CIP 104116 / JCM 14847 / LMG 12228 / 1C / PRS 101 / PAO1)

Class: Amine and polyamine biosynthesis

Sub-pathway: S-adenosylmethioninamine from S-adenosyl-L-methionine
Step 1 of 1: S-adenosylmethionine decarboxylase proenzyme, gene speD (PA0654), UniProt Q9I5R7, EC 4.1.1.50
  S-adenosyl-L-methionine + H(+) = S-adenosyl 3-(methylsulfanyl)propylamine + CO2 [RHEA:15981]
  Cofactors: pyruvate
  Evidence for the pathway: by sequence model
Step 1 of 1: S-adenosylmethionine decarboxylase proenzyme, gene speH (PA4773), UniProt Q9HV35, EC 4.1.1.50
  S-adenosyl-L-methionine + H(+) = S-adenosyl 3-(methylsulfanyl)propylamine + CO2 [RHEA:15981]
  Cofactors: pyruvate
  Evidence for the pathway: by sequence model
